Reaction: acetyl-CoA + N-terminal L-methionyl-[tubulin] = N-terminal N(alpha)-acetyl-L-methionyl-[tubulin] + CoA
Not balanced or not checked.
Compounds:
- acetyl-CoA (MNXM1104266; chebi:57288), C23H34N7O17P3S, charge -4, SMILES CC(=O)SCCNC(=O)CCNC(=O)[C@H](O)C(C)(C)COP(=O)([O-])OP(=O)([O-])OC[C@H]1O[C@@H](N2C=NC3=C2N=CN=C3N)[C@H](O)[C@@H]1OP(=O)([O-])[O-]
- N-terminal L-methionyl-[tubulin] (MNXM1563295; rheaG:17729)
- N-terminal N(alpha)-acetyl-L-methionyl-[tubulin] (MNXM1563296; rheaG:17730)
- CoA (MNXM727276; chebi:57287), C21H32N7O16P3S, charge -4, SMILES CC(C)(COP(=O)([O-])OP(=O)([O-])OC[C@H]1O[C@@H](N2C=NC3=C2N=CN=C3N)[C@H](O)[C@@H]1OP(=O)([O-])[O-])[C@@H](O)C(=O)NCCC(=O)NCCS

The same reaction in each source database:
- Rhea: N-terminal L-methionyl-[tubulin] + acetyl-CoA = N-terminal N(alpha)-acetyl-L-methionyl-[tubulin] + CoA + H(+)

Names: tubulin N-terminal N-acetyltransferase NAT9
EC numbers: 2.3.1.308 (tubulin N-terminal N-acetyltransferase NAT9)
Source identifiers: Rhea 69607
MetaNetX MNXR201296
